EC 1.14.14.70: ent-sandaracopimaradiene 3-hydroxylase

Other names: CYP701A
Class: Oxidoreductases (EC 1.-.-.-) > Acting on paired donors, with incorporation or reduction of molecular oxygen. The oxygen incorporated need not be derived from O2 (EC 1.14.-.-) > With reduced flavin or flavoprotein as one donor, and incorporation of one atom of oxygen (EC 1.14.14.-)
Reaction catalysed:
- ent-sandaracopimara-8(14),15-diene + reduced [NADPH--hemoprotein reductase] + O2 = ent-sandaracopimaradien-3beta-ol + oxidized [NADPH--hemoprotein reductase] + H2O + H(+)
Rhea reactions: ent-sandaracopimara-8(14),15-diene + reduced [NADPH--hemoprotein reductase] + O2 = ent-sandaracopimaradien-3beta-ol + oxidized [NADPH--hemoprotein reductase] + H2O + H(+) (RHEA:41464)
Comments:
- A cytochrome P450 (heme-thiolate) protein isolated from Oryza sativa (rice).
- Participates in the pathway for the biosynthesis of oryzalexins, a group of related phytoalexins produced by rice.
- Can also use 9beta-pimara-7,15-diene as substrate (cf. EC 1.14.14.68, syn-pimaradiene 3-monooxygenase).
- Formerly EC 1.14.13.191.
Cofactors recorded on its proteins: heme (1)

Swiss-Prot proteins (1 in 1 organisms):
- Oryza sativa subsp. japonica (Rice): CYP701A8 (Q0DBF4)
